Pathway: 7,8-dihydroneopterin triphosphate biosynthesis
Organism: Thermoanaerobacter sp. (strain X514)

Class: Cofactor biosynthesis

Sub-pathway: 7,8-dihydroneopterin triphosphate from GTP
Step 1 of 1: GTP cyclohydrolase 1, gene folE (Teth514_0811), UniProt B0K5C1, EC 3.5.4.16
  GTP + H2O = 7,8-dihydroneopterin 3'-triphosphate + formate + H(+) [RHEA:17473]
  Evidence for the pathway: by sequence model
